Comparison of the gene expression and eicosanoid metabolite changes in RAW264.7 (RAW) and TGEM cells treated with KLA is shown for the arachidonic acid metabolism pathway
Analysis of inflammatory and lipid metabolic networks across RAW264.7 and thioglycolate-elicited macrophages. Mano R. Maurya, et al. J Lipid Res. 2013 Sep;54(9):2525-2542. PMC3735949, Fig. 4

A comparison of the gene expression and eicosanoid metabolite changes in RAW264.7 (RAW) and TGEM cells treated with KLA is shown for the arachidonic acid metabolism pathway. Eicosanoid changes were measured in the media. Ctrl, control.

Automatic matches of the figure's words to Homo sapiens gene names (unchecked): PLA2G5, PLA2G4A, ALOX5, PLA2G6, PLA2G4B, PTGS1, PTGS2, PTGDS, PTGES, CTRL
